MNXR121458: reaction in the MetaNetX namespace

Reaction: (Z)-glucobrassicin + a reduced flavin + O2 = 1-hydroxyglucobrassicin + an oxidized flavin + H2O
Not balanced or not checked.
Compounds:
- (Z)-glucobrassicin (MNXM1370102; chebi:187898), C16H19N2O9S2, charge -1, SMILES O=S(=O)([O-])O/N=C(/CC1=CNC2=CC=CC=C12)S[C@@H]1O[C@H](CO)[C@@H](O)[C@H](O)[C@H]1O
- a reduced flavin (MNXM728238; chebi:62787), C12H11N4O2*, charge 0, SMILES [*]N1C2=CC(C)=C(C)C=C2NC2=C1NC(=O)NC2=O
- O2 (MNXM735438; chebi:15379), O2, charge 0, SMILES O=O
- 1-hydroxyglucobrassicin (MNXM164039; metacycM:CPD-19470), C16H19N2O10S2, charge -1, SMILES O=S(=O)([O-])O/N=C(/CC1=CN(O)C2=C1C=CC=C2)S[C@@H]1O[C@H](CO)[C@@H](O)[C@H](O)[C@H]1O
- an oxidized flavin (MNXM729100; chebi:60531), C12H8N4O2*, charge -1, SMILES [*]N1C2=CC(C)=C(C)C=C2N=C2C(=O)[N-]C(=O)N=C21
- H2O (WATER; mnx:WATER), H2O, charge 0, SMILES [H]O[H]
EC numbers: 1.14.14

The same reaction in each source database:
- MetaCyc RXN-18166: glucobrassicin + dioxygen + a reduced [NADPH-hemoprotein reductase] => 1-hydroxyglucobrassicin + an oxidized [NADPH-hemoprotein reductase] + H2O
